luteolin triglucuronide degradation (MetaCyc pathway; reactions matched in BKMS-react)

- peroxidase (EC 1.11.1.7) [Homo sapiens EPX, LPO; Mus musculus Epx, Lpo; Arabidopsis thaliana PER10, PER11, PER12, PER13, PER14, PER15, PER16, PER17, PER18, PER19, PER1, PER20]: luteolin 7-O-beta-D-diglucuronide + hydrogen peroxide = radical of luteolin-7-O-diglucuronide + H2O
   note: natural substrates
   ids: MetaCyc RXN-15288
- beta-glucuronidase (EC 3.2.1.31) [Homo sapiens GUSB, KL; Mus musculus Gusb, Kl; Escherichia coli K-12 uidA]: luteolin 7-O-[beta-D-glucosyluronate-(1,2)-beta-D-glucosiduronate]-4'-O-beta-D-glucosiduronate + H2O = luteolin 7-O-beta-D-diglucuronide + beta-D-glucuronate
   note: natural substrates
   ids: MetaCyc RXN-15289
-  (EC 3.2.1): luteolin 7-O-beta-D-diglucuronide + H2O = luteolin 7-O-beta-D-glucuronide + beta-D-glucuronate
   note: natural substrates
   ids: MetaCyc RXN-15290
- beta-glucuronidase (EC 3.2.1.31) [Homo sapiens GUSB, KL; Mus musculus Gusb, Kl; Escherichia coli K-12 uidA]: luteolin 7-O-beta-D-glucuronide + H2O = luteolin + beta-D-glucuronate + H+
   note: natural substrates
   ids: MetaCyc RXN-15291
Gene names in square brackets are Swiss-Prot proteins with that EC number.